2-methylbutanoate polyketide synthase
Rhea reaction RHEA:42852

Enzyme classification: EC 2.3.1.244, 2-methylbutanoate polyketide synthase
Equation: holo-[2-methylbutanoate polyketide synthase] + 2 malonyl-CoA + S-adenosyl-L-methionine + 2 NADPH + 3 H(+) = (S)-2-methylbutanoyl-[2-methylbutanoate polyketide synthase] + S-adenosyl-L-homocysteine + 2 CO2 + 2 NADP(+) + 2 CoA + H2O
Participants:
- holo-[2-methylbutanoate polyketide synthase]: GENERIC:10260; reactive part O-(pantetheine-4'-phosphoryl)-L-serine residue (CHEBI:64479)
- S-adenosyl-L-methionine [S-adenosyl-L-methionine zwitterion]: CHEBI:59789; formula C15H23N6O5S, charge 1; SMILES C[S+](CC[C@H]([NH3+])C(=O)[O-])C[C@H]1O[C@@H](n2cnc3c(N)ncnc32)[C@H](O)[C@@H]1O
- 2 x malonyl-CoA [malonyl-CoA(5−)]: CHEBI:57384; formula C24H33N7O19P3S, charge -5; SMILES CC(C)(COP(=O)([O-])OP(=O)([O-])OC[C@H]1O[C@@H](n2cnc3c(N)ncnc32)[C@H](O)[C@@H]1OP(=O)([O-])[O-])[C@@H](O)C(=O)NCCC(=O)NCCSC(=O)CC(=O)[O-]
- 2 x NADPH [NADPH(4−)]: CHEBI:57783; formula C21H26N7O17P3, charge -4; SMILES NC(=O)C1=CN([C@@H]2O[C@H](COP(=O)([O-])OP(=O)([O-])OC[C@H]3O[C@@H](n4cnc5c(N)ncnc54)[C@H](OP(=O)([O-])[O-])[C@@H]3O)[C@@H](O)[C@H]2O)C=CC1
- 3 x H(+) [hydron]: CHEBI:15378; formula H, charge 1; SMILES [H+]
- (S)-2-methylbutanoyl-[2-methylbutanoate polyketide synthase]: GENERIC:10261; reactive part O-[S-2-methylbutenoylpantetheine-4'-phosphoryl]serine residue (CHEBI:82764)
- S-adenosyl-L-homocysteine [S-adenosyl-L-homocysteine zwitterion]: CHEBI:57856; formula C14H20N6O5S, charge 0; SMILES Nc1ncnc2c1ncn2[C@@H]1O[C@H](CSCC[C@H]([NH3+])C(=O)[O-])[C@@H](O)[C@H]1O
- H2O [water]: CHEBI:15377; formula H2O, charge 0; SMILES O
- 2 x CO2 [carbon dioxide]: CHEBI:16526; formula CO2, charge 0; SMILES O=C=O
- 2 x NADP(+) [NADP(3−)]: CHEBI:58349; formula C21H25N7O17P3, charge -3; SMILES NC(=O)c1ccc[n+]([C@@H]2O[C@H](COP(=O)([O-])OP(=O)([O-])OC[C@H]3O[C@@H](n4cnc5c(N)ncnc54)[C@H](OP(=O)([O-])[O-])[C@@H]3O)[C@@H](O)[C@H]2O)c1
- 2 x CoA [coenzyme A(4−)]: CHEBI:57287; formula C21H32N7O16P3S, charge -4; SMILES CC(C)(COP(=O)([O-])OP(=O)([O-])OC[C@H]1O[C@@H](n2cnc3c(N)ncnc32)[C@H](O)[C@@H]1OP(=O)([O-])[O-])[C@@H](O)C(=O)NCCC(=O)NCCS
Reaction SMILES (left to right): *N[C@@H](COP(=O)([O-])OCC(C)(C)[C@@H](O)C(=O)NCCC(=O)NCCS)C(*)=O.CC(C)(COP(=O)([O-])OP(=O)([O-])OC[C@H]1O[C@@H](N2C=NC3=C2N=CN=C3N)[C@H](O)[C@@H]1OP(=O)([O-])[O-])[C@@H](O)C(=O)NCCC(=O)NCCSC(=O)CC(=O)[O-].CC(C)(COP(=O)([O-])OP(=O)([O-])OC[C@H]1O[C@@H](N2C=NC3=C2N=CN=C3N)[C@H](O)[C@@H]1OP(=O)([O-])[O-])[C@@H](O)C(=O)NCCC(=O)NCCSC(=O)CC(=O)[O-].C[S+](CC[C@H]([NH3+])C(=O)[O-])C[C@H]1O[C@@H](N2C=NC3=C2N=CN=C3N)[C@H](O)[C@@H]1O.NC(=O)C1=CN([C@@H]2O[C@H](COP(=O)([O-])OP(=O)([O-])OC[C@H]3O[C@@H](N4C=NC5=C4N=CN=C5N)[C@H](OP(=O)([O-])[O-])[C@@H]3O)[C@@H](O)[C@H]2O)C=CC1.NC(=O)C1=CN([C@@H]2O[C@H](COP(=O)([O-])OP(=O)([O-])OC[C@H]3O[C@@H](N4C=NC5=C4N=CN=C5N)[C@H](OP(=O)([O-])[O-])[C@@H]3O)[C@@H](O)[C@H]2O)C=CC1.[H+].[H+].[H+]>>*N[C@@H](COP(=O)([O-])OCC(C)(C)[C@@H](O)C(=O)NCCC(=O)NCCSC(=O)[C@@H](C)CC)C(*)=O.NC1=NC=NC2=C1N=CN2[C@@H]1O[C@H](CSCC[C@H]([NH3+])C(=O)[O-])[C@@H](O)[C@H]1O.O=C=O.O=C=O.NC(=O)C1=CC=C[N+]([C@@H]2O[C@H](COP(=O)([O-])OP(=O)([O-])OC[C@H]3O[C@@H](N4C=NC5=C4N=CN=C5N)[C@H](OP(=O)([O-])[O-])[C@@H]3O)[C@@H](O)[C@H]2O)=C1.NC(=O)C1=CC=C[N+]([C@@H]2O[C@H](COP(=O)([O-])OP(=O)([O-])OC[C@H]3O[C@@H](N4C=NC5=C4N=CN=C5N)[C@H](OP(=O)([O-])[O-])[C@@H]3O)[C@@H](O)[C@H]2O)=C1.CC(C)(COP(=O)([O-])OP(=O)([O-])OC[C@H]1O[C@@H](N2C=NC3=C2N=CN=C3N)[C@H](O)[C@@H]1OP(=O)([O-])[O-])[C@@H](O)C(=O)NCCC(=O)NCCS.CC(C)(COP(=O)([O-])OP(=O)([O-])OC[C@H]1O[C@@H](N2C=NC3=C2N=CN=C3N)[C@H](O)[C@@H]1OP(=O)([O-])[O-])[C@@H](O)C(=O)NCCC(=O)NCCS.[H]O[H]
Status: approved, chemically balanced.
Cross-references: MetaCyc RXN-15718; KEGG R11445

Enzymes curated in Swiss-Prot (4 proteins, 4 organisms):
- Aspergillus terreus: lovF, Lovastatin diketide synthase lovF (Q9Y7D5; experimental; PMID:19530726, PMID:21069965)
- Aspergillus terreus (strain NIH 2624 / FGSC A1156): lovF, Lovastatin diketide synthase lovF (Q0C8L6; experimental; PMID:19530726, PMID:21069965)
- Monascus pilosus (Red mold): mokB, Lovastatin diketide synthase mokB (Q3S2U6; experimental; PMID:19693441)
- Penicillium citrinum: mlcB, Compactin diketide synthase mlcB (Q8J0F5; experimental; PMID:12172803)

Literature: PMID:19530726, PMID:19693441, PMID:10334994, PMID:21069965
